Homologous recombination
Pan troglodytes pathway, WikiPathways WP917
This pathway was inferred from Homo sapiens pathway WP186(r29610)] with a 100% conversion rate.
Classified as: homologous recombination pathway of double-strand break repair

Homologous recombination, also known as general recombination, is a type of genetic recombination in which nucleotide sequences are exchanged between two similar or identical strands of DNA.

Source: Wikipedia

Steps of the pathway:
- RAD52 -- Q8HZQ1_PANTR (BRCA2)
- Strand invasion leads to RAD54B (FSBP)

Also drawn, without a connecting line: ATM; RPA1; RAD51; Q8HZQ1_PANTR (BRCA2); RAD52

Gene products (13): POLD3, RAD51, BRCA2, RPA1, NBN, RAD52, POLD4, ATM, FSBP, MRE11, SPIB, POLD2, RAD50

Diagram labels: Damaged chromatid; Sister chromatid
References:
- Bruce Alberts et al. (2002) Molecular Biology of the Cell, 4th edition http://www.ncbi.nlm.nih.gov/bookshelf/br.fcgi?book=mboc4&part=A747#A845.